Sox9 (MGI:MGI:98371)
GO-CAM causal activity model. Organism: Mus musculus.

Annotated activities:
- Sox9 has DNA-binding transcription activator activity, RNA polymerase II-specific; input Wwp2 [direct assay: PMID 21427722]
- Sox9 has DNA-binding transcription factor activity [mutant phenotype: PMID 17084361]
- Sox9 has DNA-binding transcription factor activity, RNA polymerase II-specific [direct assay: PMID 22344693]
- Sox9 has RNA polymerase II cis-regulatory region sequence-specific DNA binding; input Vnn1 [direct assay: PMID 15590666]
- Sox9 has beta-catenin binding; input Ctnnb1 [physical interaction: PMID 19725955]
- Sox9 has cis-regulatory region sequence-specific DNA binding [direct assay: PMID 22500632]
- Sox9 acts causally upstream of or within positive regulation of transcription by RNA polymerase II (input Vnn1) [direct assay: PMID 15590666]
- Sox9 acts causally upstream of or within regulation of branching involved in lung morphogenesis [mutant phenotype: PMID 24191021]
- Sox9 acts causally upstream of or within negative regulation of epithelial cell proliferation (occurs in crypt of lieberkuhn) [mutant phenotype: PMID 17681175]
- Sox9 acts causally upstream of or within negative regulation of myoblast differentiation [direct assay: PMID 12782625]
- Sox9 acts causally upstream of or within cell fate specification (results in specification of glial cell) [mutant phenotype: PMID 12842915]
- Sox9 acts causally upstream of or within neural crest cell development (occurs in trunk mesenchyme derived from neural crest; results in development of migratory trunk neural crest cell) [mutant phenotype: PMID 15691760]
- Sox9 acts causally upstream of or within positive regulation of epithelial cell migration [mutant phenotype: PMID 24191021]
- Sox9 acts causally upstream of or within prostate gland morphogenesis [mutant phenotype: PMID 18325490]
- Sox9 acts causally upstream of or within trachea cartilage development [mutant phenotype: PMID 24218621]
- Sox9 acts causally upstream of or within ureter morphogenesis [genetic interaction: PMID 21212101]
- Sox9 acts causally upstream of or within regulation of cell differentiation [mutant phenotype: PMID 17698607]
- Sox9 acts causally upstream of or within negative regulation of bone mineralization [mutant phenotype: PMID 11371614]
- Sox9 acts causally upstream of or within homeostasis of number of cells within a tissue [mutant phenotype: PMID 24218621]
- Sox9 acts causally upstream of or within retinal rod cell differentiation (occurs in retina; results in acquisition of features of retinal rod cell) [genetic interaction: PMID 19490914]
- Sox9 acts causally upstream of or within positive regulation of transcription by RNA polymerase II (input Cyp26b1) [direct assay: PMID 21757499]
- Sox9 acts causally upstream of or within positive regulation of gene expression [genetic interaction: PMID 19124014]
- Sox9 acts causally upstream of or within negative regulation of photoreceptor cell differentiation (occurs in retina) [genetic interaction: PMID 19490914]
- Sox9 acts causally upstream of or within male sex determination [genetic interaction: PMID 16700629]
- Sox9 acts causally upstream of or within endocardial cushion morphogenesis [mutant phenotype: PMID 11951052]
- Sox9 acts causally upstream of or within lacrimal gland development [mutant phenotype: PMID 24924191]
- Sox9 acts causally upstream of or within positive regulation of protein catabolic process [direct assay: PMID 19047045]
- Sox9 acts causally upstream of or within endochondral bone morphogenesis [mutant phenotype: PMID 11371614]
- Sox9 acts causally upstream of or within regulation of cell proliferation involved in tissue homeostasis (occurs in intestine epithelium) [mutant phenotype: PMID 17698607]
- Sox9 acts causally upstream of or within Sertoli cell development [genetic interaction: PMID 19124014]
- Sox9 acts causally upstream of or within positive regulation of transcription by RNA polymerase II [direct assay, genetic interaction: PMID 17644814, PMID 21346191]
- Sox9 acts causally upstream of or within regulation of gene expression (input Smpd3) [direct assay: PMID 27325675]
- Sox9 acts causally upstream of or within epithelial tube branching involved in lung morphogenesis [mutant phenotype: PMID 24058167]
- Sox9 acts causally upstream of or within positive regulation of mesenchymal cell proliferation (occurs in cochlear duct mesenchyme) [mutant phenotype: PMID 20346939]
- Sox9 acts causally upstream of or within cell-cell adhesion [mutant phenotype: PMID 24191021]
- Sox9 acts causally upstream of or within negative regulation of canonical Wnt signaling pathway [direct assay: PMID 17698607, PMID 19047045]
- Sox9 acts causally upstream of or within negative regulation of apoptotic process [mutant phenotype: PMID 16085486, PMID 17267606]
- Sox9 acts causally upstream of or within positive regulation of epithelial cell differentiation [mutant phenotype: PMID 17681175]
- Sox9 acts causally upstream of or within positive regulation of epithelial cell proliferation (occurs in cochlear duct epithelium) [mutant phenotype: PMID 20346939]
- Sox9 acts causally upstream of or within lung epithelial cell differentiation [mutant phenotype: PMID 24191021]
- Sox9 acts causally upstream of or within positive regulation of extracellular matrix assembly (occurs in mesenchymal stem cell (part of ureteral mesenchyme)) [mutant phenotype: PMID 20881014]
- Sox9 acts causally upstream of or within negative regulation of mesenchymal cell apoptotic process (occurs in epithelial cell of lung) [mutant phenotype: PMID 24058167]
- Sox9 acts causally upstream of or within cartilage development (results in development of trachea cartilaginous ring) [mutant phenotype: PMID 11371614]
- Sox9 acts causally upstream of or within protein localization to nucleus (occurs in hypertrophic chondrocyte; primary input Wwp2) [direct assay: PMID 21427722]
- Sox9 acts causally upstream of or within negative regulation of chondrocyte differentiation [mutant phenotype: PMID 11371614]
- Sox9 acts causally upstream of or within Harderian gland development [mutant phenotype: PMID 24924191]
- Sox9 acts causally upstream of or within astrocyte fate commitment (occurs in retina; results in commitment to Mueller cell) [genetic interaction: PMID 19490914]
- Sox9 acts causally upstream of or within extracellular matrix organization [mutant phenotype: PMID 24191021]
- Sox9 acts causally upstream of or within ureter smooth muscle cell differentiation [mutant phenotype: PMID 20881014]
- Sox9 acts causally upstream of or within otic vesicle formation (results in formation of anatomical entity otic pit) [mutant phenotype: PMID 18377888]
- Sox9 acts causally upstream of or within positive regulation of transcription by RNA polymerase II (occurs in hypertrophic chondrocyte) [genetic interaction: PMID 21427722]
- Sox9 acts causally upstream of or within intrahepatic bile duct development (results in development of hepatic duct intrahepatic part) [mutant phenotype: PMID 19403103]
- Sox9 acts causally upstream of or within positive regulation of cell population proliferation [mutant phenotype: PMID 17267606, PMID 18723011]
- Sox9 acts causally upstream of or within endocrine pancreas development (results in development of pancreas head islets of Langerhans) [mutant phenotype: PMID 18723011]
- Sox9 acts causally upstream of or within regulation of transcription by RNA polymerase II [direct assay: PMID 23840004]
- Sox9 acts causally upstream of or within positive regulation of mesenchymal cell proliferation (occurs in endocardial cushion) [mutant phenotype: PMID 17350610]
- Sox9 acts causally upstream of or within hair follicle development (results in development of coat hair follicle) [mutant phenotype: PMID 16085486]
- Sox9 acts causally upstream of or within positive regulation of cartilage development [direct assay: PMID 19047045]
- Sox9 acts causally upstream of or within regulation of epithelial cell proliferation involved in lung morphogenesis [mutant phenotype: PMID 24191021]
- Sox9 acts causally upstream of or within male germ-line sex determination [mutant phenotype: PMID 16207837]
- Sox9 acts causally upstream of or within negative regulation of gene expression [mutant phenotype: PMID 24218621]
- Sox9 acts causally upstream of or within metanephric nephron tubule formation (results in formation of anatomical entity early nephron) [genetic interaction: PMID 21212101]
- Sox9 acts causally upstream of or within heart valve morphogenesis [mutant phenotype: PMID 17350610]
- Sox9 acts causally upstream of or within bronchus cartilage development [mutant phenotype: PMID 24218621]
- Sox9 acts causally upstream of or within positive regulation of DNA-templated transcription [mutant phenotype: PMID 17084361]
- Sox9 acts causally upstream of or within retina development in camera-type eye (results in development of retina) [genetic interaction: PMID 19490914]
- Sox9 acts causally upstream of or within chondrocyte development [mutant phenotype: PMID 18415932]
- Sox9 acts causally upstream of or within extracellular matrix organization (occurs in endocardial cushion) [mutant phenotype: PMID 17350610]
- Sox9 acts causally upstream of or within Notch signaling pathway [direct assay: PMID 25446530]
- Sox9 acts causally upstream of or within oligodendrocyte differentiation [mutant phenotype: PMID 17084361]
- Sox9 acts causally upstream of or within regulation of DNA-templated transcription [author statement supported by traceable reference: PMID 10319868]
- Sox9 acts causally upstream of or within morphogenesis of a branching epithelium (results in morphogenesis of lacrimal gland epithelium) [mutant phenotype: PMID 24924191]
- Sox9 acts causally upstream of or within cell fate commitment (occurs in spinal cord mantle layer) [genetic interaction: PMID 15893981]
- Sox9 acts causally upstream of or within positive regulation of cell proliferation involved in heart morphogenesis [mutant phenotype: PMID 17350610]
- Sox9 acts causally upstream of or within intestinal epithelial structure maintenance (occurs in crypt of lieberkuhn) [mutant phenotype: PMID 17681175]
- Sox9 acts causally upstream of or within morphogenesis of a branching epithelium [genetic interaction: PMID 21212101]
- Sox9 acts causally upstream of or within positive regulation of transcription by RNA polymerase II (input Sox9) [direct assay: PMID 10825206]
- Sox9 acts causally upstream of or within Sertoli cell differentiation [mutant phenotype: PMID 15056615]
- Sox9 acts causally upstream of or within positive regulation of transcription by RNA polymerase II (input Col2a1) [genetic interaction: PMID 9755172]
- Sox9 acts causally upstream of or within negative regulation of DNA-templated transcription [direct assay: PMID 12782625]
- Sox9 acts causally upstream of or within spermatogenesis [genetic interaction: PMID 19124014]
- Sox9 acts causally upstream of or within cellular response to retinoic acid (occurs in chondrocyte) [direct assay: PMID 19389355]
- Sox9 acts causally upstream of or within positive regulation of protein phosphorylation [direct assay: PMID 19047045]
- Sox9 acts causally upstream of or within cell differentiation (results in acquisition of features of chondrocyte) [mutant phenotype: PMID 12414734]
- Sox9 acts causally upstream of or within male gonad development [mutant phenotype: PMID 15056615]
- Sox9 acts causally upstream of or within male gonad development (results in development of male reproductive system) [mutant phenotype: PMID 11431689]
- Sox9 acts causally upstream of or within negative regulation of transcription by RNA polymerase II [sequence orthology: PMID 24014021]
- Sox9 acts causally upstream of or within cartilage condensation [mutant phenotype: PMID 10319868]
- Sox9 acts causally upstream of or within cell fate specification (results in specification of neuron) [mutant phenotype: PMID 12842915]
- Sox9 acts causally upstream of or within anterior head development [mutant phenotype: PMID 26234751]
- Sox9 acts causally upstream of or within ureter development [genetic interaction: PMID 20881014]
- Sox9 acts causally upstream of or within heart development (results in development of endocardial cushion) [mutant phenotype: PMID 15096597]
- Sox9 acts causally upstream of or within cochlea morphogenesis [mutant phenotype: PMID 20346939]
- Sox9 acts causally upstream of or within negative regulation of cell population proliferation [mutant phenotype: PMID 17698607]
- Sox9 acts causally upstream of or within somatic stem cell population maintenance (occurs in central nervous system; acts on population of neuroblast (sensu Vertebrata)) [mutant phenotype: PMID 20871603]
- Sox9 acts causally upstream of or within regulation of cell population proliferation (occurs in hair outer root sheath) [mutant phenotype: PMID 16085486]
- Sox9 acts causally upstream of or within epithelial cell proliferation involved in prostatic bud elongation [mutant phenotype: PMID 18325490]
- Sox9 acts causally upstream of or within regulation of cell adhesion [mutant phenotype: PMID 18377888]
- Sox9 acts causally upstream of or within epithelial to mesenchymal transition (occurs in endocardial cushion) [mutant phenotype: PMID 15096597]
- Sox9 acts causally upstream of or within lung smooth muscle development [mutant phenotype: PMID 24218621]
- Sox9 acts causally upstream of or within negative regulation of epithelial cell differentiation (occurs in epithelial cell of lung) [mutant phenotype: PMID 24058167]
- Sox9 acts causally upstream of or within heart valve formation (results in formation of anatomical entity heart valve) [mutant phenotype: PMID 17350610]
- Sox9 acts causally upstream of or within cytoskeleton organization [mutant phenotype: PMID 24191021]
- Sox9 has pre-mRNA intronic binding [direct assay: PMID 24191021]
- Sox9 has protein binding; input Pou5f1 [physical interaction: PMID 22344693]
- Sox9 has protein binding; input Btrc [physical interaction: PMID 19047045]
- Sox9 has protein binding; input Gsk3b [physical interaction: PMID 19047045]
- Sox9 has protein binding; input Carm1 [physical interaction: PMID 19725955]
- Sox9 has protein binding; input Maf [physical interaction: PMID 12381733]
- Sox9 has protein binding; input Wwp2 [physical interaction: PMID 21427722]
- Sox9 has protein binding; input Nr5a1 [physical interaction: PMID 12732652]
- Sox9 has sequence-specific DNA binding; input Col2a1; occurs in forelimb bud mesenchyme; occurs in mesenchymal stem cell [direct assay: PMID 15800003]
- Sox9 has transcription cis-regulatory region binding [direct assay: PMID 17084361]
Other statements:
- Sox9 (located in nucleus (part of Sertoli cell)) [direct assay: PMID 12915303]
- Sox9 (located in nucleus (part of endocardial cushion)) [direct assay: PMID 17350610]
- Sox9 (located in nucleus (part of eye surface ectoderm)) [direct assay: PMID 24924191]
- Sox9 (located in nucleus (part of gonad; part of Sertoli cell)) [direct assay: PMID 15229180]
- Sox9 (located in nucleus (part of hypertrophic chondrocyte)) [direct assay: PMID 21427722]
- Sox9 (located in nucleus (part of lens pit)) [direct assay: PMID 24924191]
- Sox9 (located in nucleus (part of pigmented retinal epithelium)) [direct assay: PMID 24924191]
- Sox9 (located in nucleus (part of primary sex cord)) [direct assay: PMID 16207837]
- Sox9 (located in nucleus (part of small intestine crypt of lieberkuhn)) [direct assay: PMID 19269367]
- Sox9 (located in nucleus (part of testis; part of Sertoli cell)) [direct assay: PMID 15590666]
- Sox9 (located in nucleus (part of testis; part of Sertoli cell)) [direct assay: PMID 15944199]
- Sox9 (located in nucleus) [direct assay: PMID 19796622]
- Sox9 (part of transcription regulator complex) [direct assay: PMID 22344693]
- nucleus (part of testis) [direct assay: PMID 15585950]
- nucleus (part of testis) [direct assay: PMID 25972016]